# Interleukins
Organism: Homo sapiens
Source: HGNC, mainclass

Members (43):
1. CXCL8, IL10, IL11, IL12A, IL12B, IL13, IL15, IL16, IL17A, IL17B, IL17C, IL17D, IL17F, IL18, IL19, IL1A, IL1B, IL1F10, IL1RN, IL2, IL20, IL21, IL22, IL23A, IL24, IL25, IL26, IL27, IL3, IL31, IL32, IL33, IL34, IL36A, IL36B, IL36G, IL36RN, IL37, IL4, IL5, IL6, IL7, IL9